Pathway figure: Dicerandrol C Suppresses Proliferation and Induces Apoptosis of HepG2 and Hela Cancer Cells by Inhibiting Wnt/Beta-Catenin Signaling Pathway
Paper: Dicerandrol C Suppresses Proliferation and Induces Apoptosis of HepG2 and Hela Cancer Cells by Inhibiting Wnt/β-Catenin Signaling Pathway. Dongdong Zhou, et al. Mar Drugs. 2024 Jun;22(6). PMC11204528, F8
Text mining of the figure suggests these Homo sapiens genes: LRP5, LRP6, GSK3B, CTNNB1, LEF1

Caption: Potential demonstration of DD-9 inhibiting the activation of the Wnt/β-catenin signaling pathway
